NAT2 (N-acetyltransferase 2 (arylamine N-acetyltransferase))
Signalling relations curated in SPIKE. Organism: Homo sapiens.

Interacts with: NAA10 (IP) [PMID 12888564]